Curated chemical-gene interactions, Comparative Toxicogenomics Database
Organism: Homo sapiens

The compound results in increased activity of protein:
- AHR (PMID 10448124)

The compound results in decreased activity of protein:
- CYP1A2 (PMID 15659567)

The compound results in increased mutagenesis of gene:
- PIGA (PMID 32199159)

The compound results in decreased expression of protein:
- SERPINA7 (PMID 19750101)

Interactions in context:
- the compound inhibits the reaction [Metribolone results in increased activity of AR protein] (PMID 18324785)
- the compound inhibits the reaction [Tetrachlorodibenzodioxin results in increased activity of CYP1A2 protein] (PMID 18493746)
- CYP2B6 gene SNP affects the susceptibility to the compound (PMID 25839716)
- 1,2-dichloroethylene inhibits the reaction [the compound results in increased mutagenesis of PIGA gene] (PMID 32199159)
- the compound affects the expression of and affects the secretion of TSHB protein (PMID 19750101)

Effects on cell and tissue processes:
- [1,2-dichloroethylene results in decreased cellular response to organic cyclic compound] results in decreased susceptibility to [the compound co-treated with Ethanol], in Liver, Cell Line, Tumor (PMID 32199159)
- the compound results in decreased cognition, in Brain (PMID 18288320)
- the compound affects hypermethylation of CpG island, in Leukocytes (PMID 25585924)
- [[Polychlorinated Biphenyls results in increased abundance of the compound] which results in increased expression of KRT18 protein] which results in increased positive regulation of cell death, in Liver, Hepatocytes (PMID 29684222)
- the compound results in increased production of molecular mediator of immune response, in Blood (PMID 18995849)
- the compound affects regulation of bone mineralization, in Bone and Bones (PMID 23816203)
- [Polychlorinated Biphenyls results in increased abundance of the compound] which affects regulation of telomere maintenance, in Blood Cells (PMID 32300848)
- the compound affects regulation of thyroid-stimulating hormone secretion, in Serum (PMID 19750101)
- the compound affects thyroid hormone metabolic process, in Serum (PMID 19750101)

Compound: 2,3,3',4,4'-pentachlorobiphenyl (MeSH C067940)
